On the origin of 3-methylglutaconic acid in disorders of mitochondrial energy metabolism
On the origin of 3-methylglutaconic acid in disorders of mitochondrial energy metabolism. Nikita Ikon, et al. J Inherit Metab Dis. ;39(5):749-756. PMC4988875, F4

The coordinated synthesis of 3-methylcrotonyl ACP for incorporation into Lyngbya majuscula curacin A involves condensation of acetyl ACP and acetoacetyl ACP to form HMG ACP. Subsequent dehydration to 3MG ACP is followed by decarboxylation of 3MG ACP to form 3-methylcrotonyl ACP that is incorporated into curacin A. This pathway utilizes a reaction scheme for generation of 3MG ACP that is analogous to reactions in other systems that utilize CoA derivatives.
